Organism: Chaetomium globosum (strain ATCC 6205 / CBS 148.51 / DSM 1962 / NBRC 6347 / NRRL 1970) (Soil fungus)

Sub-pathway: acetyl-CoA from acetate
Step 1 of 2: Probable acetate kinase, gene CHGG_02760, UniProt Q2HAJ4, EC 2.7.2.1
  acetate + ATP = acetyl phosphate + ADP [RHEA:11352]
  Cofactors: Mg(2+)
  Evidence for the pathway: by sequence model

Pathway: acetyl-CoA biosynthesis (metabolic intermediate biosynthesis) in Chaetomium globosum (strain ATCC 6205 / CBS 148.51 / DSM 1962 / NBRC 6347 / NRRL 1970) (Soil fungus).
